HrcA regulon
Rhizobium sp. NGR234, RegPrecise 3

Biological process: Heat shock response
Effector: Heat shock
Regulator family: HrcA
Regulator locus tag: NGR_c00110
Regulog: HrcA - Rhizobiales
Regulator type: Transcription factor
Regulation mode: repressor
Size: 6 genes in 3 operons
Method: comparative genomics reconstruction; positions are relative to the first gene's start codon

Regulated operons:
Operon groS-groL
  Site: GTAGCACTCTCAAGTGGCGAGTGCTAA at -178 (score 6.8)
  groS (NGR_b05810): Heat shock protein 60 family co-chaperone GroES
  groL (NGR_b05820): Heat shock protein 60 family chaperone GroEL
Operon groS-groL
  Site: TTAGCACTCCATGTGATGGAGTGCTAA at -175 (score 6.8)
  groS (NGR_b05110): Heat shock protein 60 family co-chaperone GroES
  groL (NGR_b05100): Heat shock protein 60 family chaperone GroEL
Operon groS-groL
  Site: CTAGCACTCTTTAAGAAGGAGTGCTAA at -85 (score 6.8)
  groS (NGR_c04090): Heat shock protein 60 family co-chaperone GroES
  groL (NGR_c04080): Heat shock protein 60 family chaperone GroEL
